Relations of Homo sapiens sulfite in HumanCyc, through Pathway Commons
The pairs below are inferred automatically from reactions and complexes. Any citations are for those, not for the pair itself.

sulfite is produced from S-sulfanylglutathionate(1-).
sulfite is used to produce hydrogensulfite.
sulfite reacts with hydrogen sulfide.